Apoptosis (viruses and bacteria)
KEGG network variation map nt06131, Homo sapiens
Category: 

## Members
Extrinsic apoptotic pathway (N00145): TNF -> TNFRSF1A -> (RIPK1+TRADD+TRAF2/5) -> FADD -> CASP8 -> (CASP3,CASP7)
HPV E6 to extrinsic apoptotic pathway (N00350): E6 -| TNFRSF1A
HCV NS5A to extrinsic apoptotic pathway (N00524): NS5A -| TRADD
HPV E6 to extrinsic apoptotic pathway (N00351): E6 -| FADD
Escherichia NleB1 to crosstalk between extrinsic and intrinsic apoptotic pathways (N00936): NleB1 -| FADD
HCV core to extrinsic apoptotic pathway (N00528): Core -> CFLAR -| CASP8
HPV E6 to extrinsic apoptotic pathway (N00352): E6 -| CASP8
HSV ICP6 to extrinsic apoptotic pathway (N00579): ICP6 -| CASP8
Escherichia NleF to extrinsic apoptotic pathway (N00937): NleF -| CASP8
Crosstalk between extrinsic and intrinsic apoptotic pathways (N00146): (FASLG,TNFSF10) -> (FAS,TNFRSF10B) -> FADD -> (CASP8,CASP10) -> BID -> (BAX,BAK1) -> CYCS == APAF1 -> CASP9 -> (CASP3,CASP7)
HIV Tat/Nef to crosstalk between extrinsic and intrinsic apoptotic pathways (N00448): (Tat,Nef) -> FASLG
HCV Core to crosstalk between extrinsic and intrinsic apoptotic pathways (N00527): Core -> FAS
HIV Tat/Nef to crosstalk between extrinsic and intrinsic apoptotic pathways (N00449): (Tat,Nef) -> CASP8 -> BID -> (BAX,BAK1) -> CYCS == APAF1 -> CASP9 -> CASP3
HCMV UL36 to crosstalk between extrinsic and intrinsic apoptotic pathways (N00425): UL36 -| CASP8
KSHV vFLIP to crosstalk between extrinsic and intrinsic apoptotic pathways (N00166): vFLIP -| CASP8P3
HCV NS3 to crosstalk between extrinsic and intrinsic apoptotic pathways (N00526): NS3 -> CASP8
EBV BHRF1 to crosstalk between extrinsic and intrinsic apoptotic pathways (N00477): BHRF1 -| BID
KSHV vBCL2 to crosstalk between extrinsic and intrinsic apoptotic pathways (N00164): vBCL2 -| (BAX,BAK1)
HCMV UL37x1 to crosstalk between extrinsic and intrinsic apoptotic pathways (N00426): UL37x1 -| BAX
HBV HBx to Crosstalk between extrinsic and intrinsic apoptotic pathways (N00534): X -> BAX
Shigella FimA to crosstalk between extrinsic and intrinsic apoptotic pathways (N00950): FimA -> VDAC1 == HK -| BAX
HBV HBx to Crosstalk between extrinsic and intrinsic apoptotic pathways (N00533): X -> BIRC5 -| CASP9
KSHV vIAP to crosstalk between extrinsic and intrinsic apoptotic pathways (N00165): vIAP -| CASP3
HSV ICP0 to crosstalk between extrinsic and intrinsic apoptotic pathways (N00580): ICP0 -> CASP3
Intrinsic apoptotic pathway (N00098): (PMAIP1,BBC3,BAD,BCL2L11) -| (BCL2,BCL2L1) -| (BAX,BAK1) -> CYCS == APAF1 -> CASP9 -> (CASP3,CASP7)
EBV EBNA3C to intrinsic apoptotic pathway (N00262): EBNA3C -| BCL2L11
EBV BHRF1 to intrinsic apoptotic pathway (N00474): BHRF1 -| BCL2L11
HSV US3 to intrinsic apoptotic pathway (N00585): US3 -| BAD
HIV Nef to intrinsic apoptotic pathway (N00452): Nef -| BAD
HPV E6 to intrinsic apoptotic pathway (N00384): E6 -| BAD
EBV BHRF1 to intrinsic apoptotic pathway (N00475): BHRF1 -> BCL2
EBV BARF1 to intrinsic apoptotic pathway (N00478): BARF1 -> BCL2 -| (BAX,BAK1) -> CYCS == APAF1 -> CASP9 -> CASP3
HIV Vpr to intrinsic apoptotic pathway (N00453): Vpr -> BCL2
HIV Tat to intrinsic apoptotic pathway (N00451): Tat -| (BCL2,BCL2L1)
EBV BHRF1 to intrinsic apoptotic pathway (N00476): BHRF1 -| BAK1
HPV E6 to intrinsic apoptotic pathway (N00383): (E6+UBE3A) -| BAK1
HIV Tat to intrinsic apoptotic pathway (N00450): Tat -> BAX
HIV Vpr to intrinsic apoptotic pathway (N00454): Vpr -| BAX
Escherichia NleH to intrinsic apoptotic pathway (N00938): NleH -> TMBIM6 -| BAX
IAV PB1-F2 to intrinsic apoptotic pathway (N00745): PB1F2 == (VDAC1+SLC25A6) -> CYCS
Escherichia EspF to intrinsic apoptotic pathway (N00939): EspF -| ABCF2 -| CASP9
